PDE10A (phosphodiesterase 10A)
Signalling relations curated in SPIKE. Organism: Homo sapiens.

Interacts with: WDR3 (IP) [PMID 16169070]